Organism: Geobacter metallireducens (strain ATCC 53774 / DSM 7210 / GS-15)

Sub-pathway: D-alanine from L-alanine
Step 1 of 1: Alanine racemase, gene alr (Gmet_2908), UniProt Q39RJ8, EC 5.1.1.1
  L-alanine = D-alanine [RHEA:20249]
  Cofactors: pyridoxal 5'-phosphate
  Evidence for the pathway: by sequence model

Pathway: D-alanine biosynthesis (amino-acid biosynthesis) in Geobacter metallireducens (strain ATCC 53774 / DSM 7210 / GS-15).
